ModelSEED biochemistry: EC 1.1.98

9 reactions.

D-glucose-6-phosphate + Coenzyme F420 <=> Reduced coenzyme F420 + 6-phospho-D-glucono-1-5-lactone
  D-glucose-6-phosphate:F420 1-oxidoreductase, rxn16392; EC 1.1.98.2; KEGG R09550
Coenzyme F420 + alpha-D-Glucose 6-phosphate <=> Reduced coenzyme F420 + 6-phospho-D-glucono-1-5-lactone
  D-glucose-6-phosphate:F420 1-oxidoreductase, rxn16393; EC 1.1.98.2; KEGG R09550
Coenzyme F420 + beta-D-Glucose 6-phosphate <=> Reduced coenzyme F420 + 6-phospho-D-glucono-1-5-lactone
  D-glucose-6-phosphate:F420 1-oxidoreductase, rxn16394; EC 1.1.98.2; KEGG R09550
beta-D-Glucose 6-phosphate + Oxidized-Factor-F420 <=> 6-phospho-D-glucono-1-5-lactone + Reduced-Factor-F420
  F420-dependent glucose-6-phosphate dehydrogenase 1, rxn21606; EC 1.1.98.2; MetaCyc RXN-11283; also called D-glucose-6-phosphate:F420 1-oxidoreductase; F420-dependent glucose-6-phosphate dehydrogenase; FGD1; Rv0407
FAD + DPR <=> FADH2 + DPX
  trans,octacis-decaprenylphospho-beta-D-ribofuranose:FAD 2-oxidoreductase, rxn40012; EC 1.1.98.3; KEGG R10112; MetaCyc RXN-11080; Rhea 33899, 33900, 33901, 33902
Coenzyme F420 + p-Hydroquinone <=> Reduced coenzyme F420 + C15602
  quinol:coenzyme-F420 oxidoreductase, rxn40330; EC 1.1.98.4; KEGG R10572; not balanced as written (CPDFORMERROR)
ETR-Quinols + Oxidized-Factor-F420 <=> ETR-Quinones + Reduced-Factor-F420
  unnamed reaction, rxn48254; EC 1.1.98.4; MetaCyc RXN-14920
Coenzyme F420 + Secondary alcohol <=> Reduced coenzyme F420 + Ketone
  secondary-alcohol:coenzyme F420 oxidoreductase, rxn40332; EC 1.1.98.5; KEGG R10574
H2O + CO2 => GTP + Formate + H+
  unnamed reaction, rxn42885; EC 1.1.98.6; MetaCyc RXN0-746; not balanced as written (MI:C:-10/H:-12/N:-5/O:-13/P:-3|CI:4)